Ortholog: Rotavirus non-structural protein 3
KEGG ortholog K27145
Symbol: NSP3

Pathways:
- Virion - Rotavirus (map03271)

Functional classification:
- KEGG Orthology (KO) > Brite Hierarchies > Viral protein families > Viral proteins
- Viral proteins > dsRNA viruses > Rotavirus

References:
- Small C et al. Genome heterogeneity of SA11 rotavirus due to reassortment with "O" agent. Virology 359:415-24 (2007) doi:10.1016/j.virol.2006.09.024
- Gratia M et al. Rotavirus NSP3 Is a Translational Surrogate of the Poly(A) Binding Protein-Poly(A) Complex. J Virol 89:8773-82 (2015) doi:10.1128/JVI.01402-15
